Relations of Homo sapiens MYO1A in Comparative Toxicogenomics Database, through Pathway Commons

MYO1A is affected by (+)-catechin [PMID 24763279]; Arsenic [PMID 25304211]; L-ascorbic acid [PMID 17639512]; aflatoxin B1 [PMID 27153756]; aldehyde [PMID 25014914]; aristolochic acid A [PMID 33212167]; benzo[a]pyrene [PMID 22316170, 26238291, 27901495]; butanal [PMID 26079696]; ethyl methanesulfonate [PMID 23649840]; hydrogen peroxide [PMID 20044591]; methyl methanesulfonate [PMID 23649840]; pentanal [PMID 26079696]; propanal [PMID 26079696]; quercetin [PMID 17639512]; silicon dioxide [PMID 25895662].